Caption: β-PN as a carrier of carbon monoxide (CO) (adapted from Inaba et al. ). a Construction of an Ru carbonyl–protein needle construct (β-PN_Ru). b Intracellular CO delivery by β-PN_Ru and the subsequent signaling pathway. CORM CO-releasing molecule, ROS reactive oxygen species, NF-κB nuclear factor-kappaB
Paper: Artificial bio-nanomachines based on protein needles derived from bacteriophage T4. Hiroshi Inaba, et al. Biophys Rev. 2018 Apr;10(2):641-658. PMC5899697, F16
Pathway figure: Beta-PN as a carrier of carbon monoxide
